L-Sorbose (cpd00212) in ModelSEED biochemistry

formula C6H12O6, charge 0, mass 180.0; SMILES OCC1(O)OC[C@H](O)[C@@H](O)[C@@H]1O; InChIKey LKDRXBCSQODPBY-AMVSKUEXSA-N

Synonyms: CPD-9569; L-sorbopyranose; L-xylo-Hexulose

KEGG C00247; MetaCyc CPD-9569; ChEBI 48649; BiGG srb__L

Formed in:
- FAD + Sorbitol <=> L-Sorbose + FADH2 (rxn02092, EC 1.1.99.21)
- NAD + L-Iditol <=> NADH + H+ + L-Sorbose (rxn04943, EC 1.1.1.14)
- NADP + Sorbitol <=> NADPH + H+ + L-Sorbose (rxn05085, EC 1.1.1.289)
- L-Sorbose [outside] <=> L-Sorbose [inside] (rxn05653)
- Sorbitol + A <=> L-Sorbose + AH2 (rxn06027, EC 1.1.99.21)
- NAD + D-Gulitol <=> NADH + H+ + L-Sorbose (rxn09395)
- H+ [outside] + L-Sorbose [outside] <=> H+ [inside] + L-Sorbose [inside] (rxn12624)
- H2O [inside] + ATP [inside] + L-Sorbose [outside] => ADP [inside] + Phosphate [inside] + H+ [inside] + L-Sorbose [inside] (rxn18432, EC 3.6.3.17)
- Sorbitol + Acceptor <=> L-Sorbose + Donor-H2 (rxn19380, EC 1.1.99.21)
- Dulcose + Acceptor <=> L-Sorbose + Donor-H2 (rxn22379)
- L-xylo-3-hexulose + Donor-H2 <=> 2 H+ + L-Sorbose + Acceptor (rxn22380)
- keto-L-sorbose <=> L-Sorbose (rxn45690)
Consumed in:
- NADP + L-Sorbose <=> NADPH + H+ + 5-Dehydro-D-fructose (rxn01239, EC 1.1.1.123)
- O2 + L-Sorbose => H2O2 + 5-Dehydro-D-fructose (rxn01240, EC 1.1.3.11)
- L-Sorbose + A <=> 5-Dehydro-D-fructose + AH2 (rxn06026, EC 1.1.99.12)
- L-Sorbose + Protein N-pros-phosphohistidine <=> L-Sorbose 1P + Protein histidine (rxn06578, EC 2.7.1.69)
- L-Sorbose + A <=> AH2 + L-Sorbosone (rxn16395, EC 1.1.99.32)
- L-Sorbose + Acceptor <=> L-Sorbosone + Donor-H2 (rxn25145, EC 1.1.99.32)
- L-Sorbose + Acceptor <=> 5-Dehydro-D-fructose + Donor-H2 (rxn27206, EC 1.1.99.12)
- H+ [inside] + L-Sorbose [outside] + PTSH-PHOSPHORYLATED [inside] <=> Protein-Histidines [inside] + L-sorbopyranose-1-phosphate [inside] (rxn46089)
- L-Sorbose + Sulfur-Acceptors <=> 2 H+ + L-Sorbosone + Donor-H2 (rxn49648)